Organism: Homo sapiens

Receptors in cell-cell communication lists:
ROBO4 (Roundabout homolog 4): listed by ConnectomeDB2025, ICELLNET v2, LIANA consensus, NicheNet v2, connectomeDB2020; plasma membrane; secreted ligand; PMID 29786451
TLR2 (Toll-like receptor 2): listed by ConnectomeDB2025, ICELLNET v2, LIANA consensus, NicheNet v2, connectomeDB2020; Innate immune: TLR; plasma membrane; secreted ligand; inferred from the human pair; PMID 26885373
DYSF (Dysferlin): listed by Cellinker (via LIANA), NicheNet v2
EGFR (Epidermal growth factor receptor): listed by Cellinker (via LIANA), NicheNet v2
PLAT (Tissue-type plasminogen activator): listed by NicheNet v2
TLR4 (Toll-like receptor 4): listed by ConnectomeDB2025; inferred from the human pair; PMID 19965653

Ligand: ANXA2
Protein name: Annexin A2